Pathway: glycine biosynthesis
Organism: Listeria monocytogenes serovar 1/2a (strain ATCC BAA-679 / EGD-e)

Class: Amino-acid biosynthesis

Sub-pathway: glycine from L-serine
Step 1 of 1: Serine hydroxymethyltransferase, gene glyA (lmo2539), UniProt Q8Y4B2, EC 2.1.2.1
  (6R)-5,10-methylene-5,6,7,8-tetrahydrofolate + glycine + H2O = (6S)-5,6,7,8-tetrahydrofolate + L-serine [RHEA:15481]
  Cofactors: pyridoxal 5'-phosphate
  Location: Cytoplasm
  Evidence for the pathway: by sequence model
